A compound

Properties:
Formula: C63H105NO12P2
Exact mass: 1129.7112
Mol weight: 1130.45

Reactions:
UDP-N-acetyl-D-galactosamine + this compound <=> UDP + alpha-D-GalNAc-(1->3)-alpha-D-GalNAc-diphospho-ditrans,octacis-undecaprenol (R10435, EC 2.4.1.306)
UDP-N-acetyl-D-galactosamine + di-trans,poly-cis-Undecaprenyl phosphate <=> UMP + this compound (R10465, EC 2.7.8.40)
N-Acetyl-D-glucosaminyldiphosphoundecaprenol <=> this compound (R10554, EC 5.1.3.26)

Classification:
Lipids > PR  Prenol lipids > PR03 Polyprenols > PR0303 Bactoprenol diphosphates

This compound is N-Acetyl-alpha-D-galactosaminyl-diphospho-ditrans,octacis-undecaprenol.
KEGG compound C20620
Also called: N-Acetyl-alpha-D-galactosaminyl-1-diphospho-ditrans,octacis-undecaprenol

Cross-references:
PubChem: 172232344
